IFNA21
Organism: Homo sapiens
Identifier: P01568
Protein name: Interferon alpha-21

Regulation collected from pathway and interaction resources:
- Signalling regulators without a cited paper, each activates IFNA21: IRF7 [Wang]
- IRF5 (Interferon regulatory factor 5) induces transcription of IFNA21 [CytReg; PMID 12138184]

Intercellular roles and location: extracellular, ligand, secreted